A drug

Properties:
* Formula: C854H1411N253O235S2
* Exact mass: 19035.5679
* Mol weight: 19047.03
* Type: Peptide
* Sequence: GPPPGPPRVS PDPRAELDST VLLTRSLLAD TRQLAAQLRD KFPADGDHNL DSLPTLAMSA GALGALQLPG VLTRLRADLL SYLRHVQWLR RAGGSSLKTL EPELGTLQAR LDRLLRRLQL LMSRLALPQP PPDPPAPPLA PPSSAWGGIR AAHAILGGLH LTLDWAVRGL LLLKTRL

Efficacy:
* Immunostimulant

Targets:
* IL11RA

Pathways of the targets:
* Cytokine-cytokine receptor interaction (hsa04060)
* JAK-STAT signaling pathway (hsa04630)
* Hematopoietic cell lineage (hsa04640)

Name of this drug: Oprelvekin (USAN/INN)
KEGG drug D05266
Also called: Oprelvekin (genetical recombination) (JAN); Neumega (TN)

Classification:
* Anatomical Therapeutic Chemical (ATC) classification > L ANTINEOPLASTIC AND IMMUNOMODULATING AGENTS > L03 IMMUNOSTIMULANTS > L03A IMMUNOSTIMULANTS > L03AC Interleukins > L03AC02 Oprelvekin
* Target-based classification of drugs > Signaling molecules and receptors > Cytokine receptors > Interleukin receptors > IL11RA

Comment:
* recombinant human interleukin-11
* Hematopoietic stimulant
* ATC code: L03AC02

Cross-references:
* CAS: 145941-26-0
* PubChem: 47206975
